alpha-D-Gal-(1->6)-alpha-D-Glc-(1->3)-[L-alpha-D-Hep-(1->7)]-4-O-PO3(2-)-L-alpha-D-Hep-(1->3)-4-O-PO3(2-)-L-alpha-D-Hep-(1->5)-[alpha-Kdo-(2->4)]-alpha-Kdo-(2->6)-lipid A + UDP-alpha-D-glucose = alpha-D-Glc-(1->3)-[alpha-D-Gal-(1->6)]-alpha-D-Glc-(1->3)-[L-alpha-D-Hep-(1->7)]-4-O-PO3(2-)-L-alpha-D-Hep-(1->3)-4-O-PO3(2-)-L-alpha-D-Hep-(1->5)-[alpha-Kdo-(2->4)]-alpha-Kdo-(2->6)-lipid A + UDP + H(+)
Rhea reaction RHEA:30003

Left side:
- alpha-D-Gal-(1->6)-alpha-D-Glc-(1->3)-[L-alpha-D-Hep-(1->7)]-4-O-PO3(2-)-L-alpha-D-Hep-(1->3)-4-O-PO3(2-)-L-alpha-D-Hep-(1->5)-[alpha-Kdo-(2->4)]-alpha-Kdo-(2->6)-lipid A [galactosyl-glucosyl-heptosyl-(phosphonatoheptosyl)2-(KDO)2-lipid A(10−)]: CHEBI:62001; formula C143H250N2O73P4, charge -10; SMILES CCCCCCCCCCCCCC(=O)O[C@H](CCCCCCCCCCC)CC(=O)O[C@@H]1[C@@H](NC(=O)C[C@@H](CCCCCCCCCCC)OC(=O)CCCCCCCCCCC)[C@H](OC[C@H]2O[C@H](OP(=O)([O-])[O-])[C@H](NC(=O)C[C@H](O)CCCCCCCCCCC)[C@@H](OC(=O)C[C@H](O)CCCCCCCCCCC)[C@@H]2O)O[C@H](CO[C@]2(C(=O)[O-])C[C@@H](O[C@]3(C(=O)[O-])C[C@@H](O)[C@@H](O)[C@@H]([C@H](O)CO)O3)[C@@H](O[C@H]3O[C@H]([C@@H](O)CO)[C@@H](OP(=O)([O-])[O-])[C@H](O[C@H]4O[C@H]([C@@H](O)CO[C@H]5O[C@H]([C@@H](O)CO)[C@@H](O)[C@H](O)[C@@H]5O)[C@@H](OP(=O)([O-])[O-])[C@H](O[C@H]5O[C@H](CO[C@H]6O[C@H](CO)[C@H](O)[C@H](O)[C@H]6O)[C@@H](O)[C@H](O)[C@H]5O)[C@@H]4O)[C@@H]3O)[C@@H]([C@H](O)CO)O2)[C@H]1OP(=O)([O-])[O-]
- UDP-alpha-D-glucose [UDP-α-D-glucose(2−)]: CHEBI:58885; formula C15H22N2O17P2, charge -2; SMILES O=c1ccn([C@@H]2O[C@H](COP(=O)([O-])OP(=O)([O-])O[C@H]3O[C@H](CO)[C@@H](O)[C@H](O)[C@H]3O)[C@@H](O)[C@H]2O)c(=O)[nH]1
Right side:
- alpha-D-Glc-(1->3)-[alpha-D-Gal-(1->6)]-alpha-D-Glc-(1->3)-[L-alpha-D-Hep-(1->7)]-4-O-PO3(2-)-L-alpha-D-Hep-(1->3)-4-O-PO3(2-)-L-alpha-D-Hep-(1->5)-[alpha-Kdo-(2->4)]-alpha-Kdo-(2->6)-lipid A [galactosyl-(glucosyl)2-(heptosyl)3-(KDO)2-lipid A-bisphosphate(10−)]: CHEBI:62002; formula C149H260N2O78P4, charge -10; SMILES CCCCCCCCCCCCCC(=O)O[C@H](CCCCCCCCCCC)CC(=O)O[C@@H]1[C@@H](NC(=O)C[C@@H](CCCCCCCCCCC)OC(=O)CCCCCCCCCCC)[C@H](OC[C@H]2O[C@H](OP(=O)([O-])[O-])[C@H](NC(=O)C[C@H](O)CCCCCCCCCCC)[C@@H](OC(=O)C[C@H](O)CCCCCCCCCCC)[C@@H]2O)O[C@H](CO[C@]2(C(=O)[O-])C[C@@H](O[C@]3(C(=O)[O-])C[C@@H](O)[C@@H](O)[C@@H]([C@H](O)CO)O3)[C@@H](O[C@H]3O[C@H]([C@@H](O)CO)[C@@H](OP(=O)([O-])[O-])[C@H](O[C@H]4O[C@H]([C@@H](O)CO[C@H]5O[C@H]([C@@H](O)CO)[C@@H](O)[C@H](O)[C@@H]5O)[C@@H](OP(=O)([O-])[O-])[C@H](O[C@H]5O[C@H](CO[C@H]6O[C@H](CO)[C@H](O)[C@H](O)[C@H]6O)[C@@H](O)[C@H](O[C@H]6O[C@H](CO)[C@@H](O)[C@H](O)[C@H]6O)[C@H]5O)[C@@H]4O)[C@@H]3O)[C@@H]([C@H](O)CO)O2)[C@H]1OP(=O)([O-])[O-]
- UDP [UDP(3−)]: CHEBI:58223; formula C9H11N2O12P2, charge -3; SMILES O=c1ccn([C@@H]2O[C@H](COP(=O)([O-])OP(=O)([O-])[O-])[C@@H](O)[C@H]2O)c(=O)[nH]1
- H(+) [hydron]: CHEBI:15378; formula H, charge 1; SMILES [H+]
Reaction SMILES (left to right): [H][C@]1([C@H](O)CO)O[C@@](O[C@@H]2C[C@](OC[C@H]3O[C@@H](OC[C@H]4O[C@H](OP(=O)([O-])[O-])[C@H](NC(=O)C[C@H](O)CCCCCCCCCCC)[C@@H](OC(=O)C[C@H](O)CCCCCCCCCCC)[C@@H]4O)[C@H](NC(=O)C[C@@H](CCCCCCCCCCC)OC(=O)CCCCCCCCCCC)[C@@H](OC(=O)C[C@@H](CCCCCCCCCCC)OC(=O)CCCCCCCCCCCCC)[C@@H]3OP(=O)([O-])[O-])(C(=O)[O-])O[C@]([H])([C@H](O)CO)[C@@H]2O[C@H]2O[C@H]([C@@H](O)CO)[C@@H](OP(=O)([O-])[O-])[C@H](O[C@H]3O[C@H]([C@@H](O)CO[C@H]4O[C@H]([C@@H](O)CO)[C@@H](O)[C@H](O)[C@@H]4O)[C@@H](OP(=O)([O-])[O-])[C@H](O[C@H]4O[C@H](CO[C@H]5O[C@H](CO)[C@H](O)[C@H](O)[C@H]5O)[C@@H](O)[C@H](O)[C@H]4O)[C@@H]3O)[C@@H]2O)(C(=O)[O-])C[C@@H](O)[C@H]1O.O=C1C=CN([C@@H]2O[C@H](COP(=O)([O-])OP(=O)([O-])O[C@H]3O[C@H](CO)[C@@H](O)[C@H](O)[C@H]3O)[C@@H](O)[C@H]2O)C(=O)N1>>[H][C@]1([C@H](O)CO)O[C@@](O[C@@H]2C[C@](OC[C@H]3O[C@@H](OC[C@H]4O[C@H](OP(=O)([O-])[O-])[C@H](NC(=O)C[C@H](O)CCCCCCCCCCC)[C@@H](OC(=O)C[C@H](O)CCCCCCCCCCC)[C@@H]4O)[C@H](NC(=O)C[C@@H](CCCCCCCCCCC)OC(=O)CCCCCCCCCCC)[C@@H](OC(=O)C[C@@H](CCCCCCCCCCC)OC(=O)CCCCCCCCCCCCC)[C@@H]3OP(=O)([O-])[O-])(C(=O)[O-])O[C@]([H])([C@H](O)CO)[C@@H]2O[C@H]2O[C@H]([C@@H](O)CO)[C@@H](OP(=O)([O-])[O-])[C@H](O[C@H]3O[C@H]([C@@H](O)CO[C@H]4O[C@H]([C@@H](O)CO)[C@@H](O)[C@H](O)[C@@H]4O)[C@@H](OP(=O)([O-])[O-])[C@H](O[C@H]4O[C@H](CO[C@H]5O[C@H](CO)[C@H](O)[C@H](O)[C@H]5O)[C@@H](O)[C@H](O[C@H]5O[C@H](CO)[C@@H](O)[C@H](O)[C@H]5O)[C@H]4O)[C@@H]3O)[C@@H]2O)(C(=O)[O-])C[C@@H](O)[C@H]1O.O=C1C=CN([C@@H]2O[C@H](COP(=O)([O-])OP(=O)([O-])[O-])[C@@H](O)[C@H]2O)C(=O)N1.[H+]
Status: approved, chemically balanced.
Gene Ontology function: GO:0047270 lipopolysaccharide glucosyltransferase II activity
Cross-references: EcoCyc RXN0-5125; MetaCyc RXN0-5125

Enzymes curated in Swiss-Prot (1 proteins, 1 organisms):
- Escherichia coli (strain K12): waaO, Lipopolysaccharide glucosyltransferase WaaO (P27128; experimental; PMID:24479701, PMID:9765561)
